Ligand: GLS+SLC1A7
Organism: Homo sapiens

Receptors in cell-cell communication lists:
- GRIA1 (Glutamate receptor 1): listed by OmniPath ligrecextra; PMID 24155668, 14612154
- GRIA2 (Glutamate receptor 2): listed by OmniPath ligrecextra; PMID 24155668, 14612154
- GRIA3 (Glutamate receptor 3): listed by OmniPath ligrecextra; PMID 24155668, 14612154
- GRIA4 (Glutamate receptor 4): listed by OmniPath ligrecextra; PMID 24155668, 14612154
- GRIK1 (Glutamate receptor ionotropic, kainate 1): listed by OmniPath ligrecextra; PMID 24155668, 14612154
- GRIK1+GRIK4: listed by OmniPath ligrecextra; PMID 31776169, 32594024, 24155668
- GRIK1+GRIK5: listed by OmniPath ligrecextra; PMID 31776169, 32594024, 24155668
- GRIK2 (Glutamate receptor ionotropic, kainate 2): listed by OmniPath ligrecextra; PMID 24155668, 14612154
- GRIK2+GRIK4: listed by OmniPath ligrecextra; PMID 31776169, 32594024, 24155668
- GRIK2+GRIK5: listed by OmniPath ligrecextra; PMID 31776169, 32594024, 24155668
- GRIK3 (Glutamate receptor ionotropic, kainate 3): listed by OmniPath ligrecextra; PMID 24155668, 14612154
- GRIK3+GRIK4: listed by OmniPath ligrecextra; PMID 31776169, 32594024, 24155668
- GRIK3+GRIK5: listed by OmniPath ligrecextra; PMID 31776169, 32594024, 24155668
- GRIN1+GRIN2A: listed by OmniPath ligrecextra; PMID 31776169, 32594024, 24155668
- GRIN1+GRIN2B: listed by OmniPath ligrecextra; PMID 31776169, 32594024, 24155668
- GRIN1+GRIN2C: listed by OmniPath ligrecextra; PMID 31776169, 32594024, 24155668
- GRIN1+GRIN2D: listed by OmniPath ligrecextra; PMID 31776169, 32594024, 24155668
- GRM1 (Metabotropic glutamate receptor 1): listed by OmniPath ligrecextra; PMID 24155668, 14612154
- GRM2 (Metabotropic glutamate receptor 2): listed by OmniPath ligrecextra; PMID 24155668, 14612154
- GRM3 (Metabotropic glutamate receptor 3): listed by OmniPath ligrecextra; PMID 24155668, 14612154
- GRM4 (Metabotropic glutamate receptor 4): listed by OmniPath ligrecextra; PMID 24155668, 14612154
- GRM5 (Metabotropic glutamate receptor 5): listed by OmniPath ligrecextra; PMID 24155668, 14612154
- GRM6 (Metabotropic glutamate receptor 6): listed by OmniPath ligrecextra; PMID 24155668, 14612154
- GRM7 (Metabotropic glutamate receptor 7): listed by OmniPath ligrecextra; PMID 24155668, 14612154
- GRM8 (Metabotropic glutamate receptor 8): listed by OmniPath ligrecextra; PMID 24155668, 14612154